Thermodynamics of the reactions of pyrroline-2-carboxylate reductase (EC 1.5.1.1), NIST TECRDB

(S)-proline(aq) + NADP(aq) =D-1-pyrroline-2-carboxylate(aq) + NADPH(aq)
  Srinivasan R.; Fisher H.F.; Biochemistry; 24 618 (1985). Method: spectrophotometry. Buffer: phosphate (0.01 mol dm-3) and Tris (0.1 mol dm-3).
  - K' 0.0036, T 298.15 K, pH 9, rating B
  - K' 0.0036, T 298.15 K, pH 9.2, rating B
  - K' 0.0036, T 298.15 K, pH 8.5, rating B
  - K' 0.0036, T 298.15 K, pH 7.9, rating B